One subsystem of OptFlux repository model iLB1027, a genome-scale metabolic model of an organism that the file does not name: 1 reaction and 1 gene.
The model file names no subsystems; reactions are grouped by the subsystem or pathway that their identifiers have in BiGG, VMH, KEGG or MetaCyc, so a group may be only a fragment of its pathway.

1. S-adenosyl-L-methionine:2-methyl-6-solanyl-1,4-benzoquinol C3-methyltransferase
   S-Adenosyl-L-methionine + 2-Methyl-6-solanyl-1,4-benzoquinol → Plastoquinol-9 + H+ + S-Adenosyl-L-homocysteine  (chloroplast)
   Genes: G_307665

Subsystem: Plastoquinol biosynthesis